Candidate Homo sapiens genes, from OCR of the figure and alias matching: BDNF, BDNF-AS, NTRK2, AKT1, AKT2, AKT3, PIK3CA, PIK3CB, PIK3CD, PIK3CG, PIK3R3, PIK3R4, PIK3R5, PIK3R6, PIK3R1, PIK3R2, MAPK1, MAPK3, MAPK11, MAPK12, MAPK13, MAPK14, MAPK8, MAPK9, MAPK10, CREB1, CREB3, CREB5, CREB3L1, CREB3L2, CREB3L3, CREB3L4, CREM, ATF1, ATF2

Caption: Rosiglitazone (RSG) modulating the expression of neural brain-derived neurotrophic factor (BDNF) through [] peroxisome proliferator-activated receptor-gamma (PPARγ)-mediated transcriptional regulation and [] upregulation of the cyclic AMP-response element binding protein (CREB)/BDNF/tropomyosin receptor kinase B (TrkB) pathway. Created with BioRender.com (accessed 30 April 2023, license agreement: KA25B75AY7).
Paper: Exploring Rosiglitazone’s Potential to Treat Alzheimer’s Disease through the Modulation of Brain-Derived Neurotrophic Factor. Mackayla L. Nelson, et al. Biology (Basel). 2023 Jul;12(7):1042. PMC10376118, F2
Pathway figure: Exploring Rosiglitazone’s Potential to Treat Alzheimer’s Disease through the Modulation of Brain-Derived Neurotrophic Factor
